hydroxylamine oxidase
Rhea reaction RHEA:45036

Enzyme classification: EC 1.7.2.9, hydroxylamine oxidase
Equation: hydroxylamine + 3 Fe(III)-[cytochrome c] = nitric oxide + 3 Fe(II)-[cytochrome c] + 3 H(+)
Left side:
- hydroxylamine: CHEBI:15429; formula H3NO, charge 0; SMILES NO
- 3 x Fe(III)-[cytochrome c]: GENERIC:14399; reactive part Fe(3+) (CHEBI:29034)
Right side:
- nitric oxide: CHEBI:16480; formula NO, charge 0; SMILES [N]=O
- 3 x Fe(II)-[cytochrome c]: GENERIC:10350; reactive part Fe(2+) (CHEBI:29033)
- 3 x H(+) [hydron]: CHEBI:15378; formula H, charge 1; SMILES [H+]
Reaction SMILES (left to right): NO.[Fe+3].[Fe+3].[Fe+3]>>[N]=O.[Fe+2].[Fe+2].[Fe+2].[H+].[H+].[H+]
Status: approved, chemically balanced.
Gene Ontology function: GO:0033740 hydroxylamine oxidoreductase activity
Cross-references: MetaCyc RXN-13570; KEGG R10165

Enzymes curated in Swiss-Prot (2 proteins, 2 organisms):
- Kuenenia stuttgartiensis: hao, Hydroxylamine oxidoreductase (Q1PX48; experimental; PMID:21964329, PMID:24302732)
- Nitrosomonas europaea (strain ATCC 19718 / CIP 103999 / KCTC 2705 / NBRC 14298): hao1, Hydroxylamine oxidoreductase (Q50925; experimental; PMID:497235)

Literature: PMID:24302732, PMID:5758552, PMID:497235, PMID:18650926
